MNXR162446: L-ribulose transport glycosomal

Reaction: L-Ribulose [side 1] = L-Ribulose [side 2]
Mass and charge balanced. Transport between compartments.
Compounds:
- L-Ribulose (MNXM735691; biggM:rbl__L)

The same reaction in each source database:
- BiGG RBLLtg (L-ribulose transport glycosomal): L-Ribulose [peroxisome] = L-Ribulose [cytosol]
